# Lamivudine (JAN/USP/INN)
KEGG drug D00353
Also called: Epivir (TN)

Properties:
Formula: C8H11N3O3S
Exact mass: 229.0521
Mol weight: 229.26

Efficacy:
Antiviral, Reverse transcriptase inhibitor

Diseases:
HIV-1 infection
Hepatitis B

Targets:
HBV reverse transcriptase
HIV-1 reverse transcriptase

Pathways of the targets:
Viral genome structure (ko03230)
Viral replication (ko03240)
Viral life cycle - HIV-1 (ko03250)
Virion - Human immunodeficiency virus (ko03260)
Hepatitis B (ko05161)

Metabolism:
Transporter: SLC22A6

Class:
Antiviral
DG01890  Nucleoside reverse transcriptase inhibitor (NRTI)
DG03346  Zidovudine type antiviral
DG03107  Anti-HIV agent
DG01656  HIV reverse transcriptase inhibitor
Transporter substrate
DG02859  SLC22A6 substrate

Classification:
Anatomical Therapeutic Chemical (ATC) classification > J ANTIINFECTIVES FOR SYSTEMIC USE > J05 ANTIVIRALS FOR SYSTEMIC USE > J05A DIRECT ACTING ANTIVIRALS > J05AF Nucleoside and nucleotide reverse transcriptase inhibitors > J05AF05 Lamivudine
USP drug classification > Antivirals > Anti-hepatitis B (HBV) Agents > Lamivudine
USP drug classification > Antivirals > Anti-HIV Agents, Nucleoside and Nucleotide Reverse Transcriptase Inhibitors (NRTI) > Lamivudine
Therapeutic category of drugs in Japan > 6  Agents against pathologic organisms and parasites > 62  Chemotherapeutics > 625  Antivirals > 6250  Antivirals
Drug groups > Antiviral > DG01890  Nucleoside reverse transcriptase inhibitor (NRTI) > DG03346  Zidovudine type antiviral
Drug groups > Antiviral > DG03107  Anti-HIV agent > DG01656  HIV reverse transcriptase inhibitor
Drug groups > Transporter substrate > DG02859  SLC22A6 substrate
Drug classes > Antiviral > DG03107  Anti-HIV agent
Antimicrobials > Antivirals > Genome replication inhibitor > HBV reverse transcriptase inhibitor
Antimicrobials abbreviations > Antivirals > Genome replication inhibitor > HBV reverse transcriptase inhibitor
New drug approvals in Europe [br08329.html] > European public assessment reports (EPAR) authorised medicine
New drug approvals in Japan [br08318.html] > Drugs with new active ingredients
Drug metabolizing enzymes and transporters [br08309.html] > Drug transporters

Comment:
Same as: C07065
Therapeutic category: 6250
ATC code: J05AF05
Product: D00353<JP/US>
Product (mixture): D07507<JP/US> D08775<JP/US> D10600<JP/US> D10838<US> D11392<US> D11395<US> D11396<US> D11522<JP/US>

Cross-references:
CAS: 134678-17-4
PubChem: 7847419
PDB-CCD: 3TC[PDBj]
LigandBox: D00353
NIKKAJI: J457.051K
